Phospholipid metabolism in Cereibacter sphaeroides (strain ATCC 17029 / ATH 2.4.9) (Rhodobacter sphaeroides)

Class: Lipid metabolism

Member: Phosphate acyltransferase, gene plsX (Rsph17029_1271), UniProt A3PJ65, EC 2.3.1.274
  a fatty acyl-[ACP] + phosphate = an acyl phosphate + holo-[ACP] [RHEA:42292]
  Location: Cytoplasm
  Evidence for the pathway: by sequence model
Member: Glycerol-3-phosphate acyltransferase, gene plsY (Rsph17029_2664), UniProt A3PN50, EC 2.3.1.275
  an acyl phosphate + sn-glycerol 3-phosphate = a 1-acyl-sn-glycero-3-phosphate + phosphate [RHEA:34075]
  Location: Cell inner membrane; Multi-pass membrane protein
  Function: Catalyzes the transfer of an acyl group from acyl-phosphate (acyl-PO(4)) to glycerol-3-phosphate (G3P) to form lysophosphatidic acid (LPA). This enzyme utilizes acyl-phosphate as fatty acyl donor, but not acyl-CoA or acyl-ACP.
  Evidence for the pathway: by sequence model
